Organism: Paramagnetospirillum magneticum (strain ATCC 700264 / AMB-1) (Magnetospirillum magneticum)

Sub-pathway: S-adenosyl-L-methionine from L-methionine
Step 1 of 1: S-adenosylmethionine synthase, gene metK (amb4469), UniProt Q2VYQ2, EC 2.5.1.6
  L-methionine + ATP + H2O = S-adenosyl-L-methionine + phosphate + diphosphate [RHEA:21080]
  Cofactors: Mg(2+), K(+)
  Location: Cytoplasm
  Evidence for the pathway: by sequence model

Pathway: S-adenosyl-L-methionine biosynthesis (amino-acid biosynthesis) in Paramagnetospirillum magneticum (strain ATCC 700264 / AMB-1) (Magnetospirillum magneticum).
